Organism: Homo sapiens
Source: DisGeNet, disease

Members (5):
1. AANAT, BHLHE40, CRY1, NFIL3, RORC

Category: Non-24 Hour Sleep-Wake Disorder